iND750: Folate Metabolism
Organism: Saccharomyces cerevisiae S288C
29 reactions and 21 genes.

reaction | equation | compartment | EC | gene rule | PMID
ADCS: 4-amino-4-deoxychorismate synthase | Chorismate + L-Glutamine -> 4-amino-4-deoxychorismate + L-Glutamate | cytosol | 2.6.1.85 | ABZ1 [YNR033W] | -
ADCL: 4-aminobenzoate synthase | 4-amino-4-deoxychorismate -> 4-Aminobenzoate + H+ + Pyruvate | cytosol | 4.1.3.38 | - | -
DHFS_1: Dihydrofolate synthase | ATP + Dihydropteroate + L-Glutamate -> ADP + 7,8-Dihydrofolate + Phosphate | cytosol | 6.3.2.12, 6.3.2.17 | - | -
DHFR: Dihydrofolate reductase | 7,8-Dihydrofolate + H+ + NADPH -> NADP+ + 5,6,7,8-Tetrahydrofolate | cytosol | 1.5.1.3 | DFR1 [YOR236W] | -
FTHFLi: Formate-tetrahydrofolate ligase | ATP + Formate + 5,6,7,8-Tetrahydrofolate <-> 10-Formyltetrahydrofolate + ADP + Phosphate | cytosol | 6.3.4.3 | ADE3 [YGR204W] | -
MTHFC_1: Methenyltetrahydrofolate cyclohydrolase | H2O + 5,10-Methenyltetrahydrofolate <-> 10-Formyltetrahydrofolate | cytosol | 3.5.4.9, 1.5.1.15 | ADE3 [YGR204W] | -
THFGLUS: TetrahydrofolateL glutamate gamma ligase  ADP forming | ATP + L-Glutamate + 5,6,7,8-Tetrahydrofolate <-> ADP + H+ + Phosphate + Tetrahydrofolyl Glu 2 | cytosol | 6.3.2.17 | RMA1 [YKL132C] or FOL3 [YMR113W] or MET7 [YOR241W] | -
ASPOcm_1: ASPOcm | L-Aspartate [cytosol] + FAD [mitochondria] -> FADH2 [mitochondria] + Iminoaspartate [cytosol] | several | 1.4.3.16 | - | -
QULNS_1: Quinolinate synthase | Dihydroxyacetone phosphate + Iminoaspartate -> 2 H2O + H+ + Phosphate + Quinolinate | cytosol | 2.5.1.72 | - | -
DHFRim: Dihydrofolate reductase  mitochondrial | 7,8-Dihydrofolate + H+ + NADPH -> NADP+ + 5,6,7,8-Tetrahydrofolate | mitochondria | 1.5.1.3 | DFR1 [YOR236W] | -
FTHFLmi: Formate tetrahydrofolate ligase  mitochondrial irreversible | ATP + Formate + 5,6,7,8-Tetrahydrofolate <-> 10-Formyltetrahydrofolate + ADP + Phosphate | mitochondria | 6.3.4.3 | MIS1 [YBR084W] | -
FMETTRSm: Methionyl tRNA formyltransferase  mitochondrial | 10-Formyltetrahydrofolate + L-Methionyl-tRNA (Met) -> N-Formylmethionyl-tRNA + H+ + 5,6,7,8-Tetrahydrofolate | mitochondria | 2.1.2.9 | FMT1 [YBL013W] | -
MTHFCm_1: MTHFCm | H2O + 5,10-Methenyltetrahydrofolate <-> 10-Formyltetrahydrofolate | mitochondria | 3.5.4.9, 1.5.1.15 | MIS1 [YBR084W] | -
DHNPAm: Dihydroneopterin aldolase | Dihydroneopterin -> 2 Amino 4 hydroxy 6 hydroxymethyl 7 8 dihydropteridine + Glycolaldehyde + H+ | mitochondria | - | FOL1 [YNL256W] | -
DHPSm: Dihydropteroate synthase  mitochondrial | 2 Amino 4 hydroxy 6 hydroxymethyl 7 8 dihydropteridine + 4-Aminobenzoate -> Dihydropteroate + H2O | mitochondria | - | FOL1 [YNL256W] | -
HPPKm: 2 amino 4 hydroxy 6 hydroxymethyldihydropteridine diphosphokinase  mitochondrial | 2 Amino 4 hydroxy 6 hydroxymethyl 7 8 dihydropteridine + ATP -> 2 Amino 4 hydroxy 6 hydroxymethyl 7 8 dihydropteridine diphosphate + AMP + H+ | mitochondria | - | FOL1 [YNL256W] | -
FOLD3m: Dihydropteroate synthase  mitochondrial | 2 Amino 4 hydroxy 6 hydroxymethyl 7 8 dihydropteridine diphosphate + 4-Aminobenzoate -> Dihydropteroate + Diphosphate | mitochondria | 2.5.1.15 | FOL1 [YNL256W] | -
FTHFCL: 5 formethyltetrahydrofolate cyclo ligase | 5-Formyltetrahydrofolate + ATP -> ADP + 5,10-Methenyltetrahydrofolate + Phosphate | cytosol | 6.3.3.2 | FAU1 [YER183C] | -
MTHFD_1: Methylenetetrahydrofolate dehydrogenase (NADP) | 5,10-Methylenetetrahydrofolate + NADP+ <-> H+ + 5,10-Methenyltetrahydrofolate + NADPH | cytosol | 1.5.1.5 | ADE3 [YGR204W] | -
FTHFI_1: FTHFI | 5-Formyltetrahydrofolate + ATP + H2O -> 10-Formyltetrahydrofolate + ADP + Phosphate | cytosol | - | - | -
GTPCI_1: GTP cyclohydrolase I | GTP + H2O -> 2-Amino-4-hydroxy-6-(erythro-1,2,3-trihydroxypropyl)dihydropteridine triphosphate + Formate | cytosol | 3.5.4.16 | FOL2 [YGR267C] | -
AKP1: Alkaline phosphatase  Dihydroneopterin | 2-Amino-4-hydroxy-6-(erythro-1,2,3-trihydroxypropyl)dihydropteridine triphosphate + 3 H2O -> Dihydroneopterin + 2 H+ + 3 Phosphate | cytosol | 3.1.3.1 | PHO8 [YDR481C] | -
DNTPPA: Dihydroneopterin triphosphate pyrophosphatase | 2-Amino-4-hydroxy-6-(erythro-1,2,3-trihydroxypropyl)dihydropteridine triphosphate + H2O -> Dihydroneopterin monophosphate + H+ + Diphosphate | cytosol | 3.6.1.67 | - | -
DNMPPA: Dihydroneopterin monophosphate dephosphorylase | Dihydroneopterin monophosphate + H2O -> Dihydroneopterin + Phosphate | cytosol | 3.6.1.- | GET3 [YDL100C] | -
MTHFD2 | 5,10-Methylenetetrahydrofolate + NAD+ -> H+ + 5,10-Methenyltetrahydrofolate + NADH | cytosol | 1.5.1.15 | MTD1 [YKR080W] | -
MTHFDm_1: MTHFDm | 5,10-Methylenetetrahydrofolate + NADP+ <-> H+ + 5,10-Methenyltetrahydrofolate + NADPH | mitochondria | 1.5.1.5 | MIS1 [YBR084W] | -
THFATm: Tetrahydrofolate aminomethyltransferase  mitochondrial | H2O + 5,10-Methenyltetrahydrofolate -> 5-Formyltetrahydrofolate + H+ | mitochondria | 2.1.2.10 | GCV1 [YDR019C] and GCV2 [YMR189W] and GCV3 [YAL044C] and (PDB1 [YBR221C] and PDA1 [YER178W]) | -
FTHFCLm: 5 formethyltetrahydrofolate cyclo ligase  mitochondrial | 5-Formyltetrahydrofolate + ATP -> ADP + 5,10-Methenyltetrahydrofolate + Phosphate | mitochondria | 6.3.3.2 | - | -
MTHFR3_1: 5, 10 methylenetetrahydrofolate reductase NADPH | H+ + 5,10-Methylenetetrahydrofolate + NADPH -> 5-Methyltetrahydrofolate + NADP+ | cytosol | 1.5.1.20 | MET12 [YPL023C] or MET13 [YGL125W] | -

Genes: ABZ1, PHO8, DFR1, FOL1, GET3, FAU1, FMT1, ADE3, MIS1, FOL2, MTD1, MET12, MET13, GCV1, GCV2, GCV3, PDB1, PDA1, RMA1, FOL3, MET7